Regulon: NmlR regulon
Species: Burkholderia pseudomallei K96243
Database: RegPrecise 3
Biological process: Carbonyl stress response
Effector: Diamide
Regulator family: MerR
Regulator locus tag: BPSL1487
Regulog: NmlR - Burkholderia
Regulator type: Transcription factor
Regulation mode: activator
Size: 2 genes in 1 operons
Method: comparative genomics reconstruction; positions are relative to the first gene's start codon

Regulated operons:
Operon nmlR-pcaC
  Site: CTTAGAGTGCACTCTAAG at -37 (score 6.2)
  nmlR (BPSL1487): Carbonyl stress transcriptional regulator, MerR family
  pcaC (BPSL1488): 4-carboxymuconolactone decarboxylase (EC 4.1.1.44)
